KIF2B (Homo sapiens): relations recorded in PhosphoSitePlus

KIF2B has its phosphorylation controlled by PLK1 [PMID 22535524].